Pathway figure: Role of growth differentiation factor 11 in development, physiology and disease
Paper: Role of growth differentiation factor 11 in development, physiology and disease. Yonghui Zhang, et al. Oncotarget. 2017 Oct 6;8(46):81604-81616. PMC5655313, Figure 4
Candidate Homo sapiens genes, from OCR of the figure and alias matching: FSTL3, WFIKKN1, GDF11

Caption: GDF11 activates Smad and non-Smad signals to affect gene expression. The GDF11 signaling pathway is modulated by multiple proteins as negative feedback loops. WFIKKN1/2, FSTL3, and pro-peptide proteins inhibit GDF11 signal pathway at various points in the extracellular compartment. In the intracellular compartment, GDF11 signaling is modulated by the inhibitory Smad proteins (I-Smad, Smad7).
